Hachigesan
KEGG drug D10049

Properties
- Component: Pinellia tuber, Poria sclerotium, Citrus unshiu peel, Jujube, Glycyrrhiza, Magnolia bark, Ginseng, Pogostemon herb, Atractylodes rhizome, Ginger

Efficacy
- Antidiarrheal, Anti-emetic, Antipyretic, Stomachic

Classification
- Risk category of Japanese OTC drugs > Second-class OTC drugs > TCM formulas > Hachigesan
- Traditional Chinese Medicine in Japan > Formulas > Formulas for stomach > Antidiarrheal and antiemetic formulas

Cross-references
- PubChem: 135626769
